Eif2b1 (MGI:MGI:2384802)
Organism: Mus musculus
Type: Gene Ontology causal activity model

Annotated activities:
- Eif2b1 has protein binding; input Crebbp; occurs in oral region [physical interaction: PMID 15752756]
Other statements:
- Eif2b1 (contributes to guanyl-nucleotide exchange factor activity) [sequence orthology: GO_REF:0000008]
- Eif2b1 (located in cytoplasm) [sequence orthology: PMID 9235896]
- Eif2b1 (located in membrane) [sequence orthology: PMID 9235896]
- Eif2b1 (located in plasma membrane) [sequence orthology: PMID 9235896]
- Eif2b1 (part of eukaryotic translation initiation factor 2B complex) [sequence orthology: GO_REF:0000008]